Mybbp1a (MGI:MGI:106181)
Organism: Mus musculus
Type: Gene Ontology causal activity model

Annotated activities:
- Mybbp1a acts causally upstream of or within respiratory electron transport chain [PMID 14744933]
- Mybbp1a acts causally upstream of or within negative regulation of DNA-templated transcription [PMID 14744933]
- Mybbp1a has protein binding; input Ppargc1a [PMID 14744933]
- Mybbp1a has protein binding; input Myb [PMID 8302594]